Target: MKKS
Organism: Homo sapiens
Identifier: Q9NPJ1
Protein name: Molecular chaperone MKKS

Regulation collected from pathway and interaction resources:
- STUB1 (E3 ubiquitin-protein ligase CHIP) inhibits MKKS [SPIKE; PMID 18094050]
- FOXP3 (Forkhead box protein P3) regulates transcription of MKKS [HTRIdb; PMID 20554955]
- Binding partners, no direction known: BBS12 [HINT, IntAct; PMID 20080638, 22500027, 26900326, 33961781]; PTN [HPRD, SPIKE; PMID 16169070, 16713569]

Intercellular roles and location: intracellular